Lipoprotein biosynthesis (signal peptide cleavage) in Salmonella heidelberg (strain SL476)

Class: Protein modification

Member: Lipoprotein signal peptidase, gene lspA (SeHA_C0050), UniProt B4TIE6, EC 3.4.23.36
  Release of signal peptides from bacterial membrane prolipoproteins. Hydrolyzes -Xaa-Yaa-Zaa-|-(S,diacylglyceryl)Cys-, in which Xaa is hydrophobic (preferably Leu), and Yaa (Ala or Ser) and Zaa (Gly or Ala) have small, neutral side chains.
  Location: Cell inner membrane; Multi-pass membrane protein
  Evidence for the pathway: by sequence model
